Leptin deficiency disturbs the insulin signaling pathway JAK2/IRS/PI3K/AKT/AMPK and triggers diabetes
Leptin, resistin and visfatin: the missing link between endocrine metabolic disorders and immunity. Ebtesam A AL-Suhaimi, et al. Eur J Med Res. 2013;18(1):12-12. PMC3655867, F2

Candidate Homo sapiens genes, from OCR of the figure and alias matching: JAK2, STAT3, SOCS3
Candidate Mus musculus genes, from OCR of the figure and alias matching: Jak2, Stat3, Socs3
